RHEA:35391: (6Z,9Z,12Z,15Z)-octadecatetraenoyl-CoA + malonyl-CoA + H(+) = 3-oxo-(8Z,11Z,14Z,17Z)-eicosatetraenoyl-CoA + CO2 + CoA

Left side:
- (6Z,9Z,12Z,15Z)-octadecatetraenoyl-CoA [(6Z,9Z,12Z,15Z)-octadecatetraenoyl-CoA(4−)]: CHEBI:71489; formula C39H58N7O17P3S, charge -4; SMILES CC/C=C\C/C=C\C/C=C\C/C=C\CCCCC(=O)SCCNC(=O)CCNC(=O)[C@H](O)C(C)(C)COP(=O)([O-])OP(=O)([O-])OC[C@H]1O[C@@H](n2cnc3c(N)ncnc32)[C@H](O)[C@@H]1OP(=O)([O-])[O-]
- malonyl-CoA [malonyl-CoA(5−)]: CHEBI:57384; formula C24H33N7O19P3S, charge -5; SMILES CC(C)(COP(=O)([O-])OP(=O)([O-])OC[C@H]1O[C@@H](n2cnc3c(N)ncnc32)[C@H](O)[C@@H]1OP(=O)([O-])[O-])[C@@H](O)C(=O)NCCC(=O)NCCSC(=O)CC(=O)[O-]
- H(+) [hydron]: CHEBI:15378; formula H, charge 1; SMILES [H+]
Right side:
- 3-oxo-(8Z,11Z,14Z,17Z)-eicosatetraenoyl-CoA [(8Z,11Z,14Z,17Z)-3-oxoicosatetraenoyl-CoA(4−)]: CHEBI:71491; formula C41H60N7O18P3S, charge -4; SMILES CC/C=C\C/C=C\C/C=C\C/C=C\CCCCC(=O)CC(=O)SCCNC(=O)CCNC(=O)[C@H](O)C(C)(C)COP(=O)([O-])OP(=O)([O-])OC[C@H]1O[C@@H](n2cnc3c(N)ncnc32)[C@H](O)[C@@H]1OP(=O)([O-])[O-]
- CO2 [carbon dioxide]: CHEBI:16526; formula CO2, charge 0; SMILES O=C=O
- CoA [coenzyme A(4−)]: CHEBI:57287; formula C21H32N7O16P3S, charge -4; SMILES CC(C)(COP(=O)([O-])OP(=O)([O-])OC[C@H]1O[C@@H](n2cnc3c(N)ncnc32)[C@H](O)[C@@H]1OP(=O)([O-])[O-])[C@@H](O)C(=O)NCCC(=O)NCCS
Reaction SMILES (left to right): CC/C=C\C/C=C\C/C=C\C/C=C\CCCCC(=O)SCCNC(=O)CCNC(=O)[C@H](O)C(C)(C)COP(=O)([O-])OP(=O)([O-])OC[C@H]1O[C@@H](N2C=NC3=C2N=CN=C3N)[C@H](O)[C@@H]1OP(=O)([O-])[O-].CC(C)(COP(=O)([O-])OP(=O)([O-])OC[C@H]1O[C@@H](N2C=NC3=C2N=CN=C3N)[C@H](O)[C@@H]1OP(=O)([O-])[O-])[C@@H](O)C(=O)NCCC(=O)NCCSC(=O)CC(=O)[O-].[H+]>>CC/C=C\C/C=C\C/C=C\C/C=C\CCCCC(=O)CC(=O)SCCNC(=O)CCNC(=O)[C@H](O)C(C)(C)COP(=O)([O-])OP(=O)([O-])OC[C@H]1O[C@@H](N2C=NC3=C2N=CN=C3N)[C@H](O)[C@@H]1OP(=O)([O-])[O-].O=C=O.CC(C)(COP(=O)([O-])OP(=O)([O-])OC[C@H]1O[C@@H](N2C=NC3=C2N=CN=C3N)[C@H](O)[C@@H]1OP(=O)([O-])[O-])[C@@H](O)C(=O)NCCC(=O)NCCS
Status: approved, chemically balanced.
Specific form of: a long-chain fatty acyl-CoA + malonyl-CoA + H(+) = a long-chain 3-oxo-fatty acyl-CoA + CO2 + CoA (RHEA:87635)

Enzymes curated in Swiss-Prot (10 proteins, 10 organisms):
- Caenorhabditis elegans: elo-1, Long chain fatty acid elongase 1 (G5EEE5; physiological direction left-to-right; experimental; PMID:10829069, PMID:11972048)
- Homo sapiens (Human): ELOVL5, Very long chain fatty acid elongase 5 (Q9NYP7; physiological direction left-to-right; experimental; PMID:10970790)
- Rattus norvegicus (Rat): Elovl5, Very long chain fatty acid elongase 5 (Q920L7; physiological direction left-to-right; experimental; PMID:22216341)
- Bos taurus (Bovine): ELOVL5, Very long chain fatty acid elongase 5 (Q2KJD9; physiological direction left-to-right; by similarity)
- Macaca fascicularis (Crab-eating macaque) (Cynomolgus monkey): ELOVL5, Very long chain fatty acid elongase 5 (Q4R516; physiological direction left-to-right; by similarity)
- Mus musculus (Mouse): Elovl5, Very long chain fatty acid elongase 5 (Q8BHI7; physiological direction left-to-right; by similarity)
- Pongo abelii (Sumatran orangutan) (Pongo pygmaeus abelii): ELOVL5, Very long chain fatty acid elongase 5 (Q5RFL5; physiological direction left-to-right; by similarity)
- Tachysurus fulvidraco (Yellow catfish) (Pimelodus fulvidraco): ELOVL5, Very long chain fatty acid elongase 5 (A0A0C5PHQ7; physiological direction left-to-right; by similarity)
- Xenopus laevis (African clawed frog): elovl5, Very long chain fatty acid elongase 5 (Q32NI8; physiological direction left-to-right; by similarity)
- Xenopus tropicalis (Western clawed frog) (Silurana tropicalis): elovl5, Very long chain fatty acid elongase 5 (Q5M8U1; physiological direction left-to-right; by similarity)

Literature: PMID:22216341, PMID:10829069, PMID:10970790, PMID:23597093
